Organism: Shewanella pealeana (strain ATCC 700345 / ANG-SQ1)

Member: Lipoprotein signal peptidase, gene lspA (Spea_1084), UniProt A8H1H4, EC 3.4.23.36
  Release of signal peptides from bacterial membrane prolipoproteins. Hydrolyzes -Xaa-Yaa-Zaa-|-(S,diacylglyceryl)Cys-, in which Xaa is hydrophobic (preferably Leu), and Yaa (Ala or Ser) and Zaa (Gly or Ala) have small, neutral side chains.
  Location: Cell inner membrane; Multi-pass membrane protein
  Function: This protein specifically catalyzes the removal of signal peptides from prolipoproteins.
  Evidence for the pathway: by sequence model

Pathway: lipoprotein biosynthesis (signal peptide cleavage) (protein modification) in Shewanella pealeana (strain ATCC 700345 / ANG-SQ1).
